Organism: Pseudomonas aeruginosa PAO1
Location: Cytoplasmic
Specific function: DNA binding

Protein: probable transcriptional regulator (PA3973)